# Microtubule depolymerization at the minus ends
KEGG network element N01562, Homo sapiens
Type: Reference

[Definition]
PLK1 -> KIF2A == DDA3 == microtubule

[Steps]
(1) PLK1 activates KIF2A.
(2) KIF2A forms a complex with DDA3 (PSRC1).
(3) DDA3 forms a complex with microtubule ((TUBA1A, TUBA1B, TUBA1C, TUBA3C, TUBA3D, TUBA3E, TUBA4A, TUBA8)+(TUBB, TUBB1, TUBB2A, TUBB2B, TUBB3, TUBB4A, TUBB4B, TUBB6, TUBB8)).

[Genes]
  PLK1; polo like kinase 1 (GeneID 5347)
  KIF2A; kinesin family member 2A (GeneID 3796)
  PSRC1; proline and serine rich coiled-coil 1 (GeneID 84722)
  TUBA1A; tubulin alpha 1a (GeneID 7846)
  TUBA1B; tubulin alpha 1b (GeneID 10376)
  TUBA1C; tubulin alpha 1c (GeneID 84790)
  TUBA3C; tubulin alpha 3c (GeneID 7278)
  TUBA3D; tubulin alpha 3d (GeneID 113457)
  TUBA3E; tubulin alpha 3e (GeneID 112714)
  TUBA4A; tubulin alpha 4a (GeneID 7277)
  TUBA8; tubulin alpha 8 (GeneID 51807)
  TUBB; tubulin beta class I (GeneID 203068)
  TUBB1; tubulin beta 1 class VI (GeneID 81027)
  TUBB2A; tubulin beta 2A class IIa (GeneID 7280)
  TUBB2B; tubulin beta 2B class IIb (GeneID 347733)
  TUBB3; tubulin beta 3 class III (GeneID 10381)
  TUBB4A; tubulin beta 4A class IVa (GeneID 10382)
  TUBB4B; tubulin beta 4B class IVb (GeneID 10383)
  TUBB6; tubulin beta 6 class V (GeneID 84617)
  TUBB8; tubulin beta 8 class VIII (GeneID 347688)

[Network maps]
  Regulation of kinetochore-microtubule interactions (nt06515)

[References]
  Kwon HJ et al. DDA3 and Mdp3 modulate Kif2a recruitment onto the mitotic spindle to control minus-end spindle dynamics. J Cell Sci 129:2719-25 (2016) doi:10.1242/jcs.180109
  Jang CY et al. DDA3 recruits microtubule depolymerase Kif2a to spindle poles and controls spindle dynamics and mitotic chromosome movement. J Cell Biol 181:255-67 (2008) doi:10.1083/jcb.200711032
  Jang CY et al. Plk1 and Aurora A regulate the depolymerase activity and the cellular localization of Kif2a. J Cell Sci 122:1334-41 (2009) doi:10.1242/jcs.044321
